Curated chemical-gene interactions, Comparative Toxicogenomics Database
Organism: Caenorhabditis elegans

Interactions in context:
- DHS-21 protein results in increased metabolism of the compound (PMID 21300042)
- R119.3 protein results in increased metabolism of the compound (PMID 21300042)

Compound: 2,3-hexanedione (MeSH C043231)
